Organism: Bos taurus
Type: enzyme
General function: Involved in zinc ion binding
Specific function: Could play a role in neuronal development.

Associated metabolites
Zinc

Protein: Cysteine and glycine-rich protein 1 (gene CSRP1, UniProt Q3MHY1, BMDBP02515)